# Typha pollen
KEGG drug D09181

## Properties
Source: Typha angustifolia
Component: Pentacosan, Palmitic acid, Stearic acid, Isorhamnetin, Sitosterol, Glucose, Fructose, Rhamnose, Xylose, Arabinose, Kojibiose, Nigerose, Maltose, Isomaltose, Sucrose, Turanose, Leucrose, Maltotriose, Raffinose

## Efficacy
Diuretic, Emmenagogue, Hemostatic

## Classification
Risk category of Japanese OTC drugs > Third-class OTC drugs > Crude drugs > Typha pollen
Crude drugs > Monocot plants > Typhaceae (bur-reed family)

## Comment
Typhaceae (cattail famly) Typha pollen

## Cross-references
PubChem: 96025861
